# B3GALNT1
Organism: Homo sapiens
Identifier: O75752
Protein name: UDP-GalNAc:beta-1,3-N-acetylgalactosaminyltransferase 1

Regulation collected from pathway and interaction resources:
- ESR1 (Estrogen receptor) regulates transcription of B3GALNT1 [HOCOMOCO, HTRIdb, PAZAR, DoRothEA confidence C; PMID 18414489]
- FOXP3 (Forkhead box protein P3) regulates transcription of B3GALNT1 [HTRIdb; PMID 20554955]

Intercellular roles and location: intracellular, transmembrane, transmembrane predicted